# Thromboxane A2 synthase inhibitor
KEGG drug group DG01516

## Class
  Blood modifier agent
  DG01950  Antithrombotic agent
  DG01712  Antiplatelet agent

## Members
  D01220  Trapidil (JP18/INN)  <JP>
  Ozagrel
  D08327  Ozagrel (INN)
  D01683  Ozagrel hydrochloride hydrate (JAN)  <JP>
  D01684  Ozagrel sodium (JP18)  <JP>
  D03661  Dazmegrel (USAN/INN)
  D03663  Dazoxiben hydrochloride (USAN)
  D04276  Furegrelate sodium (USAN)
  D05502  Pirmagrel (USAN/INN)
  D05727  Ridogrel (USAN/INN)
